Left side:
- chrodrimanin F: CHEBI:156415; formula C25H34O6, charge 0; SMILES C[C@@H]1Cc2c3c(cc(O)c2C(=O)O1)O[C@@]1(C)[C@@H](O)C[C@H]2C(C)(C)[C@@H](O)CC[C@]2(C)[C@@H]1C3
- A [hydrogen acceptor]: CHEBI:13193; formula R, charge 0; SMILES *
Right side:
- chrodrimanin H: CHEBI:156416; formula C25H32O6, charge 0; SMILES C[C@@H]1Cc2c3c(cc(O)c2C(=O)O1)O[C@@]1(C)[C@@H](O)C[C@H]2C(C)(C)C(=O)CC[C@]2(C)[C@@H]1C3
- AH2 [hydrogen donor]: CHEBI:17499; formula H2R, charge 0; SMILES [H]*[H]
Reaction SMILES (left to right): [H][C@@]12CC3=C4C[C@@H](C)OC(=O)C4=C(O)C=C3O[C@@]1(C)[C@@H](O)C[C@@]1([H])C(C)(C)[C@@H](O)CC[C@]21C.*>>[H][C@@]12CC3=C4C[C@@H](C)OC(=O)C4=C(O)C=C3O[C@@]1(C)[C@@H](O)C[C@@]1([H])C(C)(C)C(=O)CC[C@]21C.[H]*[H]
Status: approved, chemically balanced.

Enzymes curated in Swiss-Prot (1 proteins, 1 organisms):
- Talaromyces verruculosus (Penicillium verruculosum): cdmF, Short-chain dehydrogenase/reductase cdmF (A0A3G9HAL8; physiological direction left-to-right; experimental; PMID:30417647)

Literature: PMID:30417647

These participants make up RHEA:65328: chrodrimanin F + A = chrodrimanin H + AH2
